Organism: Homo sapiens
Modification: phosphorylation

Substrates and sites (the sources may list a subunit or partner of the modifying enzyme):
- APP: Thr743 [SIGNOR; PMID 15178331]

Enzyme: CDK5RAP2
Protein name: CDK5 regulatory subunit-associated protein 2